Estrogen receptor alpha inactivation leads to Increased adipocyte size
Key event relationship 2880, AOP-Wiki
Upstream event: Estrogen receptor alpha inactivation
Downstream event: Increased adipocyte size

Part of:
- ERa inactivation alters AT expansion and functions and leads to insulin resistance and metabolically unhealthy obesity (AOP 493)